Curated chemical-gene interactions, Comparative Toxicogenomics Database
Organism: Rattus norvegicus

Interactions in context:
- the compound promotes the reaction [arsenite results in increased expression of CRYAB mRNA] (PMID 9066782)
- the compound promotes the reaction [arsenite results in increased expression of CRYAB protein] (PMID 9066782)

Compound: prostaglandin A2 (MeSH C100008)
